Heme
Oryctolagus cuniculus, Comparative Toxicogenomics Database, MeSH D006418

Interactions in context:
- CYB5A protein binds to Heme (PMID 19358889)
